Organism: Bacillales
Source: RegPrecise 3
Regulator type: RNA regulatory element
Genomes: Oceanobacillus iheyensis HTE831 (2 genes); Bacillus subtilis subsp. subtilis str. 168 (2 genes); Geobacillus kaustophilus HTA426 (1 genes); Bacillus halodurans C-125 (2 genes); Bacillus licheniformis DSM 13 (2 genes); Bacillus pumilus SAFR-032 (2 genes); Paenibacillus sp. JDR-2 (2 genes); Bacillus amyloliquefaciens FZB42 (2 genes); Anoxybacillus flavithermus WK1 (1 genes)

Regulated gene orthologs, most conserved first:
- glyS (Glycyl-tRNA synthetase beta chain (EC 6.1.1.14)): 9 of 9 genomes (OB1948, BSU25260, GK3430, BH1371, BLi02717, BPUM_2258, Pjdr2_2240, RBAM_023560, Aflv_2771)
- glyQ (Glycyl-tRNA synthetase alpha chain (EC 6.1.1.14)): 7 of 9 genomes (OB1949, BSU25270, BH1370, BLi02718, BPUM_2259, Pjdr2_2239, RBAM_023570)

Regulog: T-box(Gly) - Bacillales
Biological process: Amino acid metabolism
Effector: Gly-tRNA
Regulator family: RF00230
